Relations between molecules in a Homo sapiens pathway from PathBank.
Pathway Commons derived these pairs by rule from the database's reactions. Any PMIDs belong to those reactions, and may not test the pair.

- histamine affects HRH1 [PMID 2419744, 11238657, 12147327, 16354729, 18360087, 23333628].
- 1-phosphatidyl-1D-myo-inositol 4,5-bisphosphate is consumed under control of PLCB1 [PMID 11672421, 11752597, 15219998, 15343367, 17376402].
- 1-phosphatidyl-1D-myo-inositol 4,5-bisphosphate is used to produce 1D-myo-inositol 1,4,5-trisphosphate [PMID 7486687, 10579907, 11399424, 11672421, 11752597, 13678960 and 5 more]; 1,2-diacyl-sn-glycerol.
- PLCB1 controls production of 1D-myo-inositol 1,4,5-trisphosphate [PMID 1319997, 1328213, 1708307, 2558572, 3144974, 7683662 and 35 more]; 1,2-diacyl-sn-glycerol [PMID 1333955, 1374290, 1376928, 1599430, 1644792, 1705565 and 20 more].
- ITPR1 controls transport of the chemical calcium(2+) [PMID 1693919, 11413485, 12471263, 15545263, 16920709, 17429043 and 5 more].
- Found in complexes with one another: GNAQ, GNB1, GNG2, HRH1 [PMID 7972043, 9238069, 10518015, 15004227, 15782186, 16099817 and 3 more].
- GNAQ interacts with PLCB1 [PMID 11753430, 12193606, 16754659].
- NFKB1 interacts with PRKCB.

Genes (8): GNAQ, GNB1, GNG2, HRH1, ITPR1, NFKB1, PLCB1, PRKCB
Small molecules (5): 1,2-diacyl-sn-glycerol; 1-phosphatidyl-1D-myo-inositol 4,5-bisphosphate; 1D-myo-inositol 1,4,5-trisphosphate; calcium(2+); histamine

Pathway: Bromodiphenhydramine H1-Antihistamine Action